One subsystem of Published model iRS1597, a genome-scale metabolic model of Arabidopsis thaliana: 27 reactions and 82 genes.
The model file names no subsystems; reactions are grouped by the subsystem or pathway that their identifiers have in BiGG, VMH, KEGG or MetaCyc, so a group may be only a fragment of its pathway.

reaction | equation | compartment | EC | gene rule | PMID
Geranylgeranyl-diphosphate:geranylgeranyl-diphosphate | 2 Geranylgeranyl diphosphate <=> Diphosphate + Prephytoene diphosphate | cytoplasm | - | PSY [AT5G17230] | -
prephytoene diphosphate:geranylgeranyl-diphosphate | Prephytoene diphosphate <=> Diphosphate + Phytoene | cytoplasm | - | PSY [AT5G17230] | -
R04786_c | Phytoene => Hydrogen + Phytofluene | cytoplasm | - | PDS3 [AT4G14210] | -
R04787_c | Phytofluene <=> zeta-Carotene | cytoplasm | - | PDS3 [AT4G14210] | -
zeta-Carotene, hydrogen-donor:oxygen oxidoreductase | zeta-Carotene => Hydrogen + Neurosporene | cytoplasm | - | ZDS [AT3G04870] | -
9'-cis-Neoxanthin:9-cis-epoxycarotenoid dioxygenase | Xanthoxin + C25-Allenic-apo-aldehyde <=> Oxygen + 9'-cis-Neoxanthin | cytoplasm | - | NCED5 [AT1G30100] | -
9-cis-Violaxanthin:9-cis-epoxycarotenoid dioxygenase | Xanthoxin + C25-Epoxy-apo-aldehyde <=> Oxygen + 9-cis-Violaxanthin | cytoplasm | - | NCED5 [AT1G30100] | -
abscisic-aldehyde:oxygen oxidoreductase | H2O2 + H+ + Abscisate <=> H2O + Oxygen + Abscisic aldehyde | cytoplasm | - | AAO3 [AT2G27150] | -
R07531_c | Lutein => Zeinoxanthin | cytoplasm | - | LUT1 [AT3G53130] | -
R07530_c | Zeinoxanthin => alpha-Carotene | cytoplasm | - | BETA-OHASE 1 [AT4G25700] or BETA-OHASE 2 [AT5G52570] | -
R07554_c | (2'S)-Deoxymyxol 2'-(2,4-di-O-methyl-alpha-L-fucoside) => (3R,2'S)-Myxol 2'-(2,4-di-O-methyl-alpha-L-fucoside) | cytoplasm | - | BETA-OHASE 1 [AT4G25700] or BETA-OHASE 2 [AT5G52570] | -
R07556_c | (2'S)-Deoxymyxol 2'-alpha-L-fucoside => (3R,2'S)-Myxol 2'-alpha-L-fucoside | cytoplasm | - | BETA-OHASE 1 [AT4G25700] or BETA-OHASE 2 [AT5G52570] | -
R07561_c | Echinenone => 3'-Hydroxyechinenone | cytoplasm | - | BETA-OHASE 1 [AT4G25700] or BETA-OHASE 2 [AT5G52570] | -
echinenone,NADH:oxygen 3-oxidoreductase | Echinenone => 3'-Hydroxyechinenone | cytoplasm | - | BETA-OHASE 1 [AT4G25700] or BETA-OHASE 2 [AT5G52570] | -
R07568_c | Canthaxanthin => Phoenicoxanthin | cytoplasm | - | BETA-OHASE 1 [AT4G25700] or BETA-OHASE 2 [AT5G52570] | -
R07572_c | Astaxanthin => Phoenicoxanthin | cytoplasm | - | BETA-OHASE 1 [AT4G25700] or BETA-OHASE 2 [AT5G52570] | -
R07840_c | epsilon-Carotene => delta-Carotene | cytoplasm | - | LUT2 [AT5G57030] | -
alpha-cryptoxanthin,NADH:oxygen 3-oxidoreductase | Lutein => alpha-Cryptoxanthin | cytoplasm | - | BETA-OHASE 1 [AT4G25700] or BETA-OHASE 2 [AT5G52570] | -
alpha-carotene,hydrogen-donor:oxygen oxidoreductase (3'-hydroxylating) | alpha-Cryptoxanthin => alpha-Carotene | cytoplasm | - | LUT1 [AT3G53130] | -
R07856_c | 7,8-Dihydro-beta-carotene => beta-Zeacarotene | cytoplasm | - | LYC [AT3G10230] | -
R04801_c | beta-Zeacarotene => Neurosporene | cytoplasm | - | (CYP78A8 [AT1G01190] or CYP86A4 [AT1G01600] or CYP77B1 [AT1G11600] or CYP71A18 [AT1G11610] or CYP71B28 [AT1G13090] or CYP71B29 [AT1G13100] or CYP78A5 [AT1G13710] or CYP71A12 [AT2G30750] or CYP90D1 [AT3G13730] or CYP71B16 [AT3G26150] or CYP71B17 [AT3G26160] or CYP71B19 [AT3G26170] or CYP71B21 [AT3G26190] or CYP71B22 [AT3G26200] or CYP71B23 [AT3G26210] or CYP71B3 [AT3G26220] or CYP71B24 [AT3G26230] or CYP71B25 [AT3G26270] or CYP71B4 [AT3G26280] or CYP71B26 [AT3G26290] or CYP71B34 [AT3G26300] or CYP71B35 [AT3G26310] or CYP71B36 [AT3G26320] or PAD3 [AT3G26830] or BR6OX2 [AT3G30180] or CYP71B38 [AT3G44250] or CYP76G1 [AT3G52970] or CYP71B5 [AT3G53280] or CYP71B30P [AT3G53290] or CYP71B31 [AT3G53300] or CYP94D2 [AT3G56630] or CYP71A19 [AT4G13290] or CYP71A20 [AT4G13310] or CYP705A2 [AT4G15350] or CYP705A3 [AT4G15360] or CYP82C4 [AT4G31940] or CYP81H1 [AT4G37310] or CYP81D5 [AT4G37320] or CYP81D4 [AT4G37330] or CYP81D3 [AT4G37340] or CYP81D2 [AT4G37360] or CYP81D8 [AT4G37370] or CYP81F3 [AT4G37400] or CYP81F4 [AT4G37410] or CYP91A2 [AT4G37430] or CYP77A9 [AT5G04630] or CYP77A4 [AT5G04660] or CPD [AT5G05690] or CYP78A7 [AT5G09970] or CYP86B1 [AT5G23190] or CYP71A15 [AT5G24950] or CYP71A14 [AT5G24960] or CYP71B11 [AT5G25120] or CYP71B12 [AT5G25130] or CYP71B13 [AT5G25140] or CYP71B14 [AT5G25180] or CYP81D1 [AT5G36220] or BR6OX1 [AT5G38970] or CYP71A16 [AT5G42590] or CYP96A4 [AT5G52320] or CYP81F2 [AT5G57220] or CYP71B10 [AT5G57260] or CYP86A1 [AT5G58860]) or LYC [AT3G10230] or BT2 [AT3G48360] or DES-1-LIKE [AT4G04930] or FAH1 [AT4G36220] or ROT3 [AT4G36380] or CYP84A4 [AT5G04330] or BR6OX1 [AT5G38970] or LUT2 [AT5G57030] | -
R08990 | 5-Deoxystrigol <=> Strigol | cytoplasm | - | YUC1 [AT4G32540] | -
R03824_c | beta-Carotene => gamma-Carotene | cytoplasm | - | CYP78A8 [AT1G01190] or CYP86A4 [AT1G01600] or CYP77B1 [AT1G11600] or CYP71A18 [AT1G11610] or CYP71B28 [AT1G13090] or CYP71B29 [AT1G13100] or CYP78A5 [AT1G13710] or CYP71A12 [AT2G30750] or CYP71A13 [AT2G30770] or LYC [AT3G10230] or CYP90D1 [AT3G13730] or CYP71B16 [AT3G26150] or CYP71B17 [AT3G26160] or CYP71B19 [AT3G26170] or CYP71B21 [AT3G26190] or CYP71B22 [AT3G26200] or CYP71B23 [AT3G26210] or CYP71B3 [AT3G26220] or CYP71B24 [AT3G26230] or CYP71B25 [AT3G26270] or CYP71B4 [AT3G26280] or CYP71B26 [AT3G26290] or CYP71B34 [AT3G26300] or CYP71B35 [AT3G26310] or CYP71B36 [AT3G26320] or PAD3 [AT3G26830] or BR6OX2 [AT3G30180] or CYP71B38 [AT3G44250] or BT2 [AT3G48360] or CYP76G1 [AT3G52970] or CYP71B5 [AT3G53280] or (CYP71B30P [AT3G53290] and CYP94D2 [AT3G56630] and CYP705A2 [AT4G15350] and CYP705A3 [AT4G15360] and CYP82C4 [AT4G31940] and CYP81H1 [AT4G37310] and CYP81D5 [AT4G37320] and CYP81D4 [AT4G37330] and CYP81D3 [AT4G37340] and CYP81D2 [AT4G37360] and CYP81D8 [AT4G37370]) or CYP71B31 [AT3G53300] or DES-1-LIKE [AT4G04930] or CYP71A19 [AT4G13290] or CYP71A20 [AT4G13310] or FAH1 [AT4G36220] or ROT3 [AT4G36380] or CYP81F3 [AT4G37400] or CYP81F4 [AT4G37410] or CYP91A2 [AT4G37430] or CYP84A4 [AT5G04330] or CYP77A9 [AT5G04630] or CYP77A4 [AT5G04660] or CPD [AT5G05690] or CYP78A7 [AT5G09970] or CYP86B1 [AT5G23190] or CYP71A15 [AT5G24950] or CYP71A14 [AT5G24960] or CYP71B11 [AT5G25120] or CYP71B12 [AT5G25130] or CYP71B13 [AT5G25140] or CYP71B14 [AT5G25180] or CYP81D1 [AT5G36220] or BR6OX1 [AT5G38970] or CYP71A16 [AT5G42590] or CYP96A4 [AT5G52320] or CYP81F2 [AT5G57220] or CYP71B10 [AT5G57260] or CYP86A1 [AT5G58860] | -
zeaxanthin,NADH:oxygen oxidoreductase | H2O + NAD+ + Antheraxanthin <=> NADH + Oxygen + H+ + Zeaxanthin | cytoplasm | - | ABA1 [AT5G67030] | -
antheraxanthin:ascorbate oxidoreductase | H2O + Dehydroascorbate + Zeaxanthin <=> Ascorbate + Antheraxanthin | cytoplasm | - | NPQ1 [AT1G08550] | -
R07559_c | Zeaxanthin => beta-Cryptoxanthin | cytoplasm | - | BETA-OHASE 1 [AT4G25700] or BETA-OHASE 2 [AT5G52570] | -
R07558_c | beta-Cryptoxanthin => beta-Carotene | cytoplasm | - | BETA-OHASE 1 [AT4G25700] or BETA-OHASE 2 [AT5G52570] | -

Genes: PSY, CYP78A8, CYP86A4, CYP77B1, CYP71A18, CYP71B28, CYP71B29, CYP78A5, CYP71A12, CYP71A13, LYC, CYP90D1, CYP71B16, CYP71B17, CYP71B19, CYP71B21, CYP71B22, CYP71B23, CYP71B3, CYP71B24, CYP71B25, CYP71B4, CYP71B26, CYP71B34, CYP71B35, CYP71B36, PAD3, BR6OX2, CYP71B38, BT2, CYP76G1, CYP71B5, CYP71B30P, CYP94D2, CYP705A2, CYP705A3, CYP82C4, CYP81H1, CYP81D5, CYP81D4, CYP81D3, CYP81D2, CYP81D8, CYP71B31, DES-1-LIKE, CYP71A19, CYP71A20, FAH1, ROT3, CYP81F3, CYP81F4, CYP91A2, CYP84A4, CYP77A9, CYP77A4, CPD, CYP78A7, CYP86B1, CYP71A15, CYP71A14, CYP71B11, CYP71B12, CYP71B13, CYP71B14, CYP81D1, BR6OX1, CYP71A16, CYP96A4, CYP81F2, CYP71B10, CYP86A1, LUT2, ABA1, NCED5, AAO3, NPQ1, BETA-OHASE 1, BETA-OHASE 2, LUT1, YUC1, PDS3, ZDS

Subsystem: Carotenoid biosynthesis